Pathway figure: D-Xylose Sensing in Saccharomyces cerevisiae: Insights from D-Glucose Signaling and Native D-Xylose Utilizers
Paper: D-Xylose Sensing in Saccharomyces cerevisiae: Insights from D-Glucose Signaling and Native D-Xylose Utilizers. Daniel P. Brink, et al. Int J Mol Sci. 2021 Nov;22(22):12410. PMC8625115, F2

Caption: Overview of the key signal transduction events in three major sugar signaling pathways (Snf3p/Rgt2p, cAMP/PKA, SNF1/Mig1p) in S. cerevisiae and their connection to d-glucose and d-xylose metabolism. The XR/XDH and XI pathways are also shown in detail, whereas only the major connections are shown for the Weimberg and Dahms pathways. Three different carbon source availability cases are depicted: no d-glucose, low d-glucose and high d-glucose concentrations. Colored shapes: proteins under the control of the signaling pathway of the same color. Arrows with arrowheads: induction; arrows with hammerheads: repression; dashed arrows: signaling; solid arrows: metabolic or transport reactions; circles with P: phosphorylation (the color of the circle indicates which signaling pathway controls the phosphorylation); circles with Ub: ubiquitination; yellow hexagons: d-glucose; grey hexagons: d-fructose. Green shapes: Snf3p/Rgt2p pathway; blue shapes: cAMP/PKA pathway; orange shapes: SNF1/Mig1p pathway; white shapes (Ssn6p-Tup1p, Sko1p, Med8p): transcription factors involved with basal transcription machinery, high osmolarity/glycerol (HOG) pathway and Hxk2p-activated gene regulation, respectively. Zig-zag lines attached to Yck1/2p and Ras1/2p indicate membrane anchoring. See text in for more details. Adapted from [,,].
